Organism: Homo sapiens
Source: HGNC, mainclass

Members (8):
- MYO1A, MYO1B, MYO1C, MYO1D, MYO1E, MYO1F, MYO1G, MYO1H

Category: Myosin heavy chains, class I